CDP-diacylglycerol--inositol 3-phosphatidyltransferase (PIS1, YPR113W, UniProt P06197); also called Phosphatidylinositol synthase, PI synthase, PtdIns synthase

Organism: Saccharomyces cerevisiae S288C
EC: 2.7.8.11
Location: Microsome membrane; Multi-pass membrane protein. Endoplasmic reticulum membrane; Multi-pass membrane protein. Mitochondrion outer membrane
General function: Involved in phosphotransferase activity, for other substituted phosphate groups
Specific function: CDP-diacylglycerol + myo-inositol = CMP + phosphatidyl-1D-myo-inositol

Reactions
Myoinositol + CDP-diacylglycerol => Cytidine monophosphate + 1-Phosphatidyl-D-myo-inositol + hydron
Myoinositol + CDP-diacylglycerol <=> Cytidine monophosphate + 1-Phosphatidyl-D-myo-inositol + hydron

Pathways
Glycerophospholipid metabolism (PW002493); Inositol phosphate metabolism (PW002495); Glycerophospholipid metabolism (ec00564); Inositol phosphate metabolism (ec00562)

Metabolites
Myoinositol; 1-Phosphatidyl-D-myo-inositol; Cytidine monophosphate; hydron

Gene Ontology
Component: cell part; membrane
Function: transferase activity, transferring phosphorus-containing groups; phosphotransferase activity, for other substituted phosphate groups; catalytic activity; transferase activity
Process: metabolic process; organophosphate metabolic process; phospholipid metabolic process; phospholipid biosynthetic process

References
PMID 3031032, PMID 9169875, PMID 14562106, PMID 16847258